Pyruvic Acid
organism not stated, Comparative Toxicogenomics Database, MeSH D019289

Interactions in context:
- [MPST protein results in increased metabolism of [Cyanides co-treated with 3-mercaptopyruvic acid]] which results in increased chemical synthesis of and results in increased abundance of Pyruvic Acid (PMID 20705081)

Effects on cell and tissue processes:
- [Glucagon results in increased gluconeogenesis] which results in increased abundance of Pyruvic Acid (PMID 8931639)
